IMP biosynthesis via de novo pathway in Cutibacterium acnes (strain DSM 16379 / KPA171202) (Propionibacterium acnes)

Class: Purine metabolism

Sub-pathway: 5-amino-1-(5-phospho-D-ribosyl)imidazole from N(2)-formyl-N(1)-(5-phospho-D-ribosyl)glycinamide
Step 1 of 2: Phosphoribosylformylglycinamidine synthase subunit PurL, gene purL (PPA1977), UniProt Q6A6C0, EC 6.3.5.3
  N(2)-formyl-N(1)-(5-phospho-beta-D-ribosyl)glycinamide + L-glutamine + ATP + H2O = 2-formamido-N(1)-(5-O-phospho-beta-D-ribosyl)acetamidine + L-glutamate + ADP + phosphate + H(+) [RHEA:17129]
  Location: Cytoplasm
  Evidence for the pathway: by sequence model
Step 1 of 2: Phosphoribosylformylglycinamidine synthase subunit PurQ, gene purQ (PPA1987), UniProt Q6A6B0, EC 6.3.5.3, 3.5.1.2
  N(2)-formyl-N(1)-(5-phospho-beta-D-ribosyl)glycinamide + L-glutamine + ATP + H2O = 2-formamido-N(1)-(5-O-phospho-beta-D-ribosyl)acetamidine + L-glutamate + ADP + phosphate + H(+) [RHEA:17129]
  L-glutamine + H2O = L-glutamate + NH4(+) [RHEA:15889]
  Location: Cytoplasm
  Evidence for the pathway: by sequence model

Sub-pathway: 5-formamido-1-(5-phospho-D-ribosyl)imidazole-4-carboxamide from 5-amino-1-(5-phospho-D-ribosyl)imidazole-4-carboxamide (10-formyl THF route)
Step 1 of 1: Bifunctional purine biosynthesis protein PurH, gene purH (PPA1747), UniProt Q6A6Y8, EC 2.1.2.3, 3.5.4.10
  (6R)-10-formyltetrahydrofolate + 5-amino-1-(5-phospho-beta-D-ribosyl)imidazole-4-carboxamide = 5-formamido-1-(5-phospho-D-ribosyl)imidazole-4-carboxamide + (6S)-5,6,7,8-tetrahydrofolate [RHEA:22192]
  IMP + H2O = 5-formamido-1-(5-phospho-D-ribosyl)imidazole-4-carboxamide [RHEA:18445]
  Evidence for the pathway: by sequence model

Sub-pathway: IMP from 5-formamido-1-(5-phospho-D-ribosyl)imidazole-4-carboxamide
Step 1 of 1: Bifunctional purine biosynthesis protein PurH, gene purH (PPA1747), UniProt Q6A6Y8, EC 2.1.2.3, 3.5.4.10
  (6R)-10-formyltetrahydrofolate + 5-amino-1-(5-phospho-beta-D-ribosyl)imidazole-4-carboxamide = 5-formamido-1-(5-phospho-D-ribosyl)imidazole-4-carboxamide + (6S)-5,6,7,8-tetrahydrofolate [RHEA:22192]
  IMP + H2O = 5-formamido-1-(5-phospho-D-ribosyl)imidazole-4-carboxamide [RHEA:18445]
  Evidence for the pathway: by sequence model
